The Optogenetic Activator Channel/Optogenetic Indicator Sensor (OAC/OIS) Family (TC 1.D.239)
============================================================

Transporter Classification Database family. Class 1: Channels/Pores; subclass 1.D: Non-Ribosomally Synthesized Channels.

The Optogenetic Activator Channel/Optogenetic Indicator Sensor (OAC/OIS) Family Optogenetics utilizes light-reactive proteins to manipulate tissue activity, particularlly important to the field of cardiac electrophysiology. Marchal et al. 2023 provided an overview of light-activated transmembrane channels (optogenetic actuators) applied in strategies to modulate cardiac activity. The authors discuss genetically encoded indicators (optogenetic sensors) and fluorescent dyes to monitor tissue activity, including cardiac transmembrane potential and ion homeostasis. The combination of the two allows for all-optical approaches to monitor and manipulate the heart without physical contact. Optogenetic proteins and fluorescent dyes must be carefully selected to avoid optical crosstalk and consequent disruptions in readouts. The authors presented a novel approach to simultaneously monitor transmembrane potential and cytosolic calcium, while also performing optogenetic manipulations. For this, they used a novel voltage-sensitive dye ElectroFluor 730p and the cytosolic calcium indicator X-Rhod-1 in mouse hearts expressing channelrhodopsin-2 (ChR2). By exploiting the isosbestic point of ElectroFluor 730p and avoiding the ChR2 activation spectrum, they introduced novel optical imaging with minimal crosstalk.